MNXR119104: acylglycerone-phosphate reductase

Reaction: H(+) (MNXM1) + 1-(9Z)-octadecenoylglycerone 3-phosphate (MNXM32961) + NADPH (MNXM738702) = NADP(+) (MNXM5) + 1-(9Z-octadecenoyl)-sn-glycero-3-phosphate (MNXM734215)
Mass and charge balanced.
EC numbers: 1.1.1.101 (acylglycerone-phosphate reductase)

The same reaction in each source database:
- MetaCyc RXN-15046: 1-oleoyl-sn-glycerol 3-phosphate + NADP+ <= 1-oleoyl-2-lyso-glycerone phosphate + NADPH + H+
- Rhea 66452: 1-(9Z-octadecenoyl)-sn-glycero-3-phosphate + NADP(+) = 1-(9Z)-octadecenoylglycerone 3-phosphate + NADPH + H(+)
